MNXR118388: flavonol 6-monooxygenase

Reaction: quercetin (MNXM620) + a reduced flavin (MNXM728238) + O2 (MNXM735438) = an oxidized flavin (MNXM729100) + quercetagetin (MNXM95685) + H2O (WATER)
Not balanced or not checked.
Compounds:
- quercetin (MNXM620; chebi:57694), C15H9O7, charge -1, SMILES O=C1C(O)=C(C2=CC(O)=C(O)C=C2)OC2=C1C(O)=CC([O-])=C2
- a reduced flavin (MNXM728238; chebi:62787), C12H11N4O2*, charge 0, SMILES [*]N1C2=CC(C)=C(C)C=C2NC2=C1NC(=O)NC2=O
- O2 (MNXM735438; chebi:15379), O2, charge 0, SMILES O=O
- an oxidized flavin (MNXM729100; chebi:60531), C12H8N4O2*, charge -1, SMILES [*]N1C2=CC(C)=C(C)C=C2N=C2C(=O)[N-]C(=O)N=C21
- quercetagetin (MNXM95685; chebi:8695), C15H10O8, charge 0, SMILES O=C1C(O)=C(C2=CC(O)=C(O)C=C2)OC2=C1C(O)=C(O)C(O)=C2
- H2O (WATER; mnx:WATER), H2O, charge 0, SMILES [H]O[H]
EC numbers: 1.14.14

The same reaction in each source database:
- MetaCyc RXN-13898 (flavonol 6-monooxygenase): quercetin + a reduced [NADPH-hemoprotein reductase] + dioxygen => quercetagetin + an oxidized [NADPH-hemoprotein reductase] + H2O
